Thermodynamics of the reactions of cyclomaltodextrin glucanotransferase and a-amylase (EC 2.4.1.19 & 2.4.1.19), NIST TECRDB

cyclomaltoheptaose(aq) + 7 H2O(l) = 7 D-glucose(aq)
  Takahashi K.; Ono S.; J. Biochem. (Tokyo); 72 679 (1972). Method: calorimetry. Buffer: acetate (0.02 mol dm-3).
  - ΔH -48.7 kJ/mol, T 298.15 K, pH 5.0
cyclomaltohexaose(aq) + 6 H2O(l) = 6 D-glucose(aq)
  Takahashi K.; Ono S.; J. Biochem. (Tokyo); 72 679 (1972). Method: calorimetry. Buffer: acetate (0.02 mol dm-3).
  - ΔH -53.5 kJ/mol, T 298.15 K, pH 5.0
cyclomaltohexaose(aq) + 6 H2O(l) = 6 D-glucose(aq)
  Tewari Y.B.; Goldberg R.N.; Sato M.; Carbohyd. Res.; 301 11 (1997). Method: calorimetry. Buffer: KH2PO4 (0.10 mol kg-1).
  - ΔH -50.85 kJ/mol, T 298.15 K, pH 4.58
cyclomaltooctaose(aq) + 8 H2O(l) = 8 D-glucose(aq)
  Takahashi K.; Ono S.; J. Biochem. (Tokyo); 72 679 (1972). Method: calorimetry. Buffer: acetate (0.02 mol dm-3).
  - ΔH -53.0 kJ/mol, T 298.15 K, pH 5.0